lpar1 (ZFIN:ZDB-GENE-030616-499)
GO-CAM causal activity model. Organism: Danio rerio.

Annotated activities:
- lpar1 has lysophosphatidic acid receptor activity [PMID 21971049]
- lpar1 acts causally upstream of or within cartilage development [PMID 27005960]
- lpar1 acts causally upstream of or within lymphangiogenesis [PMID 18606866]
- lpar1 acts causally upstream of or within hemangioblast cell differentiation [PMID 24829209]
- lpar1 acts causally upstream of or within primitive hemopoiesis [PMID 24829209]
- lpar1 acts causally upstream of or within angiogenesis [PMID 21971049]